OIP5: pathway-derived functional interactions
Reactome functional interaction network. Organism: Homo sapiens.

OIP5 is functionally linked, without direction, to [same complex, shared input] CENPA, CENPC, CENPH, CENPI, CENPK, CENPL, CENPM, CENPN, CENPO, CENPP, CENPQ, CENPS, CENPT, CENPU, CENPW, CENPX, H4C1, HJURP, ITGB3BP, KNL1, NPM1, RBBP4, RBBP7, RUVBL1.
OIP5 is functionally linked, without direction, to [same complex] MIS18A, MIS18BP1.
OIP5 is functionally linked, without direction, to [shared input] RSF1, SMARCA5.